fibroblast growth factor 19 (FGF19)
Organism: Homo sapiens

Receptors in cell-cell communication lists:
1. FGFR1-4: listed by Kirouac 2010